Kinetic measurements of one enzymatic reaction
Salmonella enterica: acetate---CoA ligase (EC 6.2.1.1), acs (Q8ZKF6). Source: Biochemical and crystallographic analysis of substrate binding and conformational changes in acetyl-CoA synthetase (PMID 17497934).
  forward direction; recombinant; 37 °C; concentration(Glycine) 0.001 to 0.015 M, kcat/Km(Glycine) 2.7e+04 ± 5000 M^-1 s^-1, concentration(unknown compound) 5e-09 M, concentration(ATP) 0.0025 M, kcat 259.4 ± 13.3 s^-1, concentration(Coenzyme A) 0.0015 M, Km(Glycine) 0.00945 ± 0.001658 M
  forward direction

Reaction: ATP + Glycine + Coenzyme A <-> Diphosphate + AMP + Glycyl-CoA (SABIO-RK)